Predicted human protein complexes, hu.MAP 2.0, confidence level 2 of 5 (1 is the highest)

Complex 02351: SF3B2, SF3B3, DDX42, SF3B6, SF3B5, SF3B4, PHF5A, SF3B1
Complex 02354: NUP214, NUP88, NUP62
Complex 02365: TPPP3, CMPK1, RBM22
Complex 02370: RRP7A, NOL6
Complex 02371: DDX18, NIP7, NOP2
Complex 02383: PNMA1, MOAP1
Complex 02384: AMPH, BIN1, BIN2
Complex 02390: DYNC2LI1, DYNC2H1
Complex 02392: SCHIP1, EURL, SCOC
Complex 02395: THUMPD1, SYNCRIP, KHDRBS1, MOV10, UPF1, ILF2
Complex 02400: CORO1B, CORO1A
Complex 02403: CYP2A13, CYP2A7, CYP2A6
Complex 02405: PDHA2, PDK1, PDK3
Complex 02409: WDR47, SNX17, RHEX
Complex 02412: DDX1, TPR
Complex 02417: EEF1G, MATR3
Complex 02422: MAGOH, PYM1
Complex 02442: BNIP3L, BNIP3
Complex 02449: CD99L2, CAPNS1, CAPN1
Complex 02450: ADGRE2, ADGRE5
Complex 02456: NFE2L1, BACH2, MAFF
Complex 02459: H3-3A;H3-3B, LACC1, SGO2
Complex 02463: NUDT21, LMNB1, P4HA2, CCAR1, YWHAZ, YWHAB, P4HB
Complex 02466: MMP10, MMP3
Complex 02470: TMEM184B, SNIP1, WSB2
Complex 02474: MRE11, RAD50
Complex 02477: SIGLEC12, MIA3
Complex 02480: TXNDC9, PDCL3, CCT6A, CCT6B, CCT7, CCT4, CCT5, CCT8, TCP1, CCT3, CCT2
Complex 02485: ETFRF1, GSTZ1, ETFA
Complex 02490: GPAA1, PIGT, PIGS, PIGU, PIGK
Complex 02492: UBE2M, PPA1
Complex 02508: FAM168B, RBFOX2, PUM1
Complex 02510: MCM9, MCM8
Complex 02511: BSPRY, DEAF1
Complex 02516: CHRNB3, TYRO3
Complex 02520: ACIN1, SRRM2, RNPS1
Complex 02523: LMAN2L, PTGS2
Complex 02525: NDUFB11, NDUFB7
Complex 02528: EIF2B5, EIF2B4, EIF2B3, EIF2B2, EIF2B1
Complex 02532: MAP2K5, MAP3K2, MAPK7